azoxystrobin
organism not stated, Comparative Toxicogenomics Database, MeSH C087670

Effects on cell and tissue processes:
- azoxystrobin results in decreased mitochondrial electron transport, ubiquinol to cytochrome c (PMID 27715053)
